trans-lycopene biosynthesis I

Organisms with evidence: Gloeobacter violaceus PCC 7421, Myxococcus xanthus, Neurospora crassa, Pantoea ananatis, Pantoea stewartii, Rubrivivax gelatinosus, Xanthophyllomyces dendrorhous
Source: MetaCyc
The source copy stores no step order; order and directions below are inferred from shared metabolites.

Identifier: PWY-5942
Pathway class: Lycopene Biosynthesis
Part of: beta-carotene biosynthesis (engineered)
Sub-pathways: neurosporene biosynthesis
Linked pathways: all-trans-lycopene -> bixin biosynthesis -> beta-carotene biosynthesis -> alpha-carotene biosynthesis; geranylgeranyl diphosphate -> geranylgeranyl diphosphate biosynthesis
Expected taxonomic range: Fungi; Archaea; Bacteria
Key reactions: phytoene desaturase (lycopene-forming)
References: PMID 9914519, 11673627, 11017770, 18948076, 15811329

Summary:
General Background

All-trans-lycopene is a bright red carotenoid pigment and phytochemical found in many photosynthetic organisms. Its name is derived from the name of the tomato plant, Solanum lycopersicum, in which it is found in large amounts. All-trans-lycopene is an important intermediate in the biosynthesis of many carotenoids, which are responsible for pigmentation, photosynthesis, and photo-protection in plants, algae, and other photosynthetic organisms.

The first committed step of carotenoid biosynthesis is that of the formation of 15-cis-phytoene from geranylgeranyl diphosphate. This conversion is in fact a two-step reaction catalyzed by the enzyme phytoene synthase.

In general, bacteria, fungi and plants differ in their conversion of 15-cis-phytoene to all-trans-lycopene. In noncyanobacterial bacteria and fungi the pathway starts with the isomerization of 15-cis-phytoene to all-trans-phytoene, and the rest of the pathway proceeds via exclusively trans isomers. In plants, algae and cyanobacteria, on the other hand, the pathway proceeeds via cis isomers, and the conversion from cis to trans occurs at the very end of the pathway, where prolycopene is converted to all-trans-lycopene by the dedicated enzyme carotenoid isomerase (CrtQ in cyanobacteria). The plant pathway is described in trans-lycopene biosynthesis II (plants).

It should be noted that exceptions do occur - for example, the cyanobacterium Gloeobacter violaceus PCC 7421 utilizes the bacterial pathway [PMID 15811329].

About This Pathway

Two types of enzymes have been described in bacteria that produce all-trans-lycopene. In many organisms, such as Pantoea ananatis, a single FAD-containing enzyme, CrtI, catalyzes the initial isomerization and the four subsequent desaturation reactions necessary to convert 15-cis-phytoene to all-trans-lycopene, via the intermediate all-trans phytofluene, all-trans-ζ-carotene and all-trans neurosporene. In the bacterium Myxococcus xanthus, on the other hand, two enzymes are required for this process. The first one, CrtIa, catalyzes the initial isomerization and the first two desaturation steps, while the second one, CrtIb, catalyzes the two desaturation steps from all-trans-ζ-carotene to all-trans-lycopene.

The pathway has been documented in several organisms including the bacteria Pantoea ananatis and Rubrivivax gelatinosus [PMID 9914519, 11673627] and the fungus Neurospora crassa [PMID 11017770]

Reaction steps:
1. 2 geranylgeranyl diphosphate => prephytoene diphosphate + diphosphate (EC 2.5.1.32; 2.5.1.32-RXN)
   enzyme: bifunctional phytoene synthase/lycopene cyclase [Streptomyces griseus], encoded by crtB (P54977)
   enzyme: bifunctional phytoene synthase/lycopene cyclase [Synechococcus elongatus], encoded by crtB (Synpcc7942_1984)
   enzyme: bifunctional phytoene synthase/lycopene cyclase [Xanthophyllomyces dendrorhous], encoded by crtYB (Q7Z859)
   enzyme: bifunctional phytoene synthase/lycopene cyclase [Myxococcus xanthus], encoded by crtB (Q50892)
   enzyme: bifunctional phytoene synthase/lycopene cyclase [Rhodobacter capsulatus], encoded by crtB (RCAP_rcc00680)
   enzyme: bifunctional phytoene synthase/lycopene cyclase [Arabidopsis thaliana], encoded by PSY (At5g17230)
   enzyme: bifunctional phytoene synthase/lycopene cyclase [Narcissus pseudonarcissus], encoded by PSY (P53797); located in thylakoid membrane
   enzyme: bifunctional phytoene synthase/lycopene cyclase [Zea mays], encoded by PSY1 (ZEAMMB73_Zm00001d036345)
   enzyme: bifunctional phytoene synthase/lycopene cyclase [Botryococcus braunii], encoded by LOS (A0A142ZC57)
2. prephytoene diphosphate => 15-cis-phytoene + diphosphate (EC 2.5.1.32; RXNARA-8002)
   enzyme: phytoene synthase [Narcissus pseudonarcissus], encoded by PSY (P53797); located in thylakoid membrane
   enzyme: bifunctional phytoene synthase/lycopene cyclase [Streptomyces griseus], encoded by crtB (P54977)
   enzyme: bifunctional phytoene synthase/lycopene cyclase [Synechococcus elongatus], encoded by crtB (Synpcc7942_1984)
   enzyme: bifunctional phytoene synthase/lycopene cyclase [Xanthophyllomyces dendrorhous], encoded by crtYB (Q7Z859)
   enzyme: bifunctional phytoene synthase/lycopene cyclase [Myxococcus xanthus], encoded by crtB (Q50892)
   enzyme: bifunctional phytoene synthase/lycopene cyclase [Rhodobacter capsulatus], encoded by crtB (RCAP_rcc00680)
   enzyme: bifunctional phytoene synthase/lycopene cyclase [Arabidopsis thaliana], encoded by PSY (At5g17230)
   enzyme: bifunctional phytoene synthase/lycopene cyclase [Zea mays], encoded by PSY1 (ZEAMMB73_Zm00001d036345)
3. 15-cis-phytoene + an oxidized unknown electron carrier => all-trans phytofluene + a reduced unknown electron carrier (EC 1.14.99.-; RXN-8023)
   enzyme: all-trans-phytoene desaturase [Rubrivivax gelatinosus], encoded by crtI (Q9JP98)
   enzyme: 15-cis-phytoene desaturase [Neurospora crassa], encoded by al-1 (NCU00552)
4. all-trans phytofluene + an oxidized unknown electron carrier => all-trans-ζ-carotene + a reduced unknown electron carrier (EC 1.14.99.-; RXN-8024)
   enzyme: all-trans phytofluene desaturase [Neurospora crassa], encoded by al-1 (NCU00552)
   enzyme: phytofluene desaturase [Rubrivivax gelatinosus], encoded by crtI (Q9JP98)
5. all-trans-ζ-carotene + an oxidized unknown electron carrier => all-trans neurosporene + a reduced unknown electron carrier (EC 1.14.99.30; RXN-8022)
   enzyme: all-trans-ζ-carotene desaturase [Rubrivivax gelatinosus], encoded by crtI (Q9JP98)
   enzyme: all-trans-ζ-carotene desaturase [Myxococcus xanthus], encoded by crtIb (Q02861)
   enzyme: ζ-carotene desaturase [Neurospora crassa], encoded by al-1 (NCU00552)
6. all-trans neurosporene + an oxidized unknown electron carrier => all-trans-lycopene + a reduced unknown electron carrier (RXN-12412)
   enzyme: neurosporene desaturase [Rubrivivax gelatinosus], encoded by crtI (Q9JP98)
   enzyme: neurosporene desaturase [Myxococcus xanthus], encoded by crtIb (Q02861)
   enzyme: all-trans-neurosporene desaturase [Neurospora crassa], encoded by al-1 (NCU00552)

Genes (8): crtB, crtYB, PSY, PSY1, LOS, crtI, al-1, crtIb
